TMEM141 (Homo sapiens): relations recorded in Comparative Toxicogenomics Database
Gene-to-gene relations here were derived automatically, often by joining two papers through a shared chemical. They need not mean that one gene acts on the other.

TMEM141 has its expression controlled by PPARA [PMID 19710929].
TMEM141 is affected by aflatoxin B1 [PMID 22100608]; all-trans-retinoic acid [PMID 33167477]; aristolochic acid A [PMID 33212167]; benzo[a]pyrene [PMID 20106945, 21632981, 22316170, 26238291, 32234424]; bisphenol A [PMID 30903817]; cisplatin [PMID 27392435]; copper(II) sulfate [PMID 19549813]; cyclosporin A [PMID 20106945, 25562108]; diazinon [PMID 22964155]; hydrogen peroxide [PMID 20044591]; pirinixic acid [PMID 19710929]; silicon dioxide [PMID 25895662]; tris(2-butoxyethyl) phosphate [PMID 29024780]; urethane [PMID 28818685]; valproic acid [PMID 25979313].